Pathway figure: CGAS–STING pathway in CUMS-induced neuroinflammation and its modulation by Vitamin D3
Paper: Molecular Crosstalk of Vitamin D3 with cGAS–STING and BDNF Pathways in a Rat Model of Chronic Stress. May M. Alrashed, et al. Int J Mol Sci. 2025 Nov;26(21). PMC12608955, F4
Automatic matches of the figure's words to Homo sapiens gene names (unchecked): CGAS, IRF3, BDNF

Caption: Schematic representation of the cGAS–STING pathway in CUMS-induced neuroinflammation and its modulation by Vitamin D3. Chronic stress triggers cGAS–STING signaling, elevating pro-inflammatory cytokines and activating microglia, resulting in reduced BDNF expression and neuronal impairment. Vitamin D3 counteracts these effects by suppressing cGAS–STING activation, limiting inflammation, and restoring BDNF levels. (↑) indicate an increase or activation, whereas (↓) indicate a decrease or suppression and T-bar symbols (├) represent inhibition
